# phospholipase A2 (Phospholipase A1, pldA, UniProt P0A921)

Organism: Escherichia coli K-12
EC: 3.1.1.32; 3.1.1.4

## Function
Involved in phospholipase activity. Has broad substrate specificity including hydrolysis of phosphatidylcholine with phospholipase A2 (EC 3.1.1.4) and phospholipase A1 (EC 3.1.1.32) activities. Strong expression leads to outer membrane breakdown and cell death; is dormant in normal growing cells. Required for efficient secretion of bacteriocins.